MNXR167574: reaction in the MetaNetX namespace

Reaction: hexanedioyl-CoA + acetyl-CoA = 3-oxooctanedioyl-CoA + CoA
Mass and charge balanced.
Compounds:
- hexanedioyl-CoA (MNXM1104115; chebi:76327), C27H39N7O19P3S, charge -5, SMILES CC(C)(COP(=O)([O-])OP(=O)([O-])OC[C@H]1O[C@@H](N2C=NC3=C2N=CN=C3N)[C@H](O)[C@@H]1OP(=O)([O-])[O-])[C@@H](O)C(=O)NCCC(=O)NCCSC(=O)CCCCC(=O)[O-]
- acetyl-CoA (MNXM1104266; chebi:57288), C23H34N7O17P3S, charge -4, SMILES CC(=O)SCCNC(=O)CCNC(=O)[C@H](O)C(C)(C)COP(=O)([O-])OP(=O)([O-])OC[C@H]1O[C@@H](N2C=NC3=C2N=CN=C3N)[C@H](O)[C@@H]1OP(=O)([O-])[O-]
- 3-oxooctanedioyl-CoA (MNXM146108; chebi:76335), C29H41N7O20P3S, charge -5, SMILES CC(C)(COP(=O)([O-])OP(=O)([O-])OC[C@H]1O[C@@H](N2C=NC3=C2N=CN=C3N)[C@H](O)[C@@H]1OP(=O)([O-])[O-])[C@@H](O)C(=O)NCCC(=O)NCCSC(=O)CC(=O)CCCCC(=O)[O-]
- CoA (MNXM727276; chebi:57287), C21H32N7O16P3S, charge -4, SMILES CC(C)(COP(=O)([O-])OP(=O)([O-])OC[C@H]1O[C@@H](N2C=NC3=C2N=CN=C3N)[C@H](O)[C@@H]1OP(=O)([O-])[O-])[C@@H](O)C(=O)NCCC(=O)NCCS

The same reaction in each source database:
- Rhea 39067: 3-oxooctanedioyl-CoA + CoA = hexanedioyl-CoA + acetyl-CoA
